Reactions and enzymes of one metabolic pathway
1. cholest-5-ene-3beta,7alpha-diol + NAD+ = 7alpha-hydroxycholest-4-en-3-one + NADH + H+
   enzyme: 3beta-hydroxy-DELTA5-steroid dehydrogenase (EC 1.1.1.145) [Homo sapiens HSD3B1, HSD3B2; Mus musculus Hsd3b1, Hsd3b2, Hsd3b3, Hsd3b6]; cholest-5-ene-3beta,7alpha-diol 3beta-dehydrogenase (EC 1.1.1.181) [Homo sapiens HSD3B7; Mus musculus Hsd3b7]
   note: NADP+ ( see R04264); natural substrates
   ids: KEGG R04263; MetaCyc 1.1.1.181-RXN; SABIO-RK 9288; BRENDA BR29239
2. choloyl-CoA + glycine = CoA + glycocholate
   enzyme: bile acid-CoA:amino acid N-acyltransferase (EC 2.3.1.65) [Homo sapiens BAAT; Mus musculus Baat]
   note: natural substrates
   ids: KEGG R03718; MetaCyc GLYCINE-N-CHOLOYLTRANSFERASE-RXN; SABIO-RK 3479; BRENDA BR44066
3. choloyl-CoA + taurine = CoA + taurocholate
   enzyme: bile acid-CoA:amino acid N-acyltransferase (EC 2.3.1.65) [Homo sapiens BAAT; Mus musculus Baat]
   note: natural substrates
   ids: KEGG R03720; MetaCyc RXN-9800; SABIO-RK 3481; BRENDA BS321166
4. (24R,25R)-3alpha,7alpha,12alpha,24-tetrahydroxy-5beta-cholestanoyl-CoA = (24E)-3alpha,7alpha,12alpha-trihydroxy-5beta-cholest-24-enoyl-CoA + H2O
   enzyme: 3alpha,7alpha,12alpha-trihydroxy-5beta-cholest-24-enoyl-CoA hydratase (EC 4.2.1.107) [Homo sapiens HSD17B4; Mus musculus Hsd17b4]; enoyl-CoA hydratase 2 (EC 4.2.1.119) [Homo sapiens HSD17B4; Mus musculus Hsd17b4; Saccharomyces cerevisiae S288C FOX2; Arabidopsis thaliana ECH2]
   note: natural substrates
   ids: KEGG R04813; MetaCyc 4.2.1.107-RXN; BRENDA BR48550,BS374955
5. 3alpha,7alpha,12alpha-trihydroxy-5beta-cholanoyl-CoA + propanoyl-CoA = CoA + 3alpha,7alpha,12alpha-trihydroxy-24-oxo-5beta-cholestanoyl-CoA
   enzyme: acetyl-CoA C-acyltransferase (EC 2.3.1.16) [Homo sapiens HADHB, SCP2, ACAA1, ACAA2; Mus musculus Hadhb, Scp2, Acaa1a, Acaa1b, Acaa2; Saccharomyces cerevisiae S288C POT1; Escherichia coli K-12 fadA, fadI; Arabidopsis thaliana KAT1, PED1, KAT5; Bacillus subtilis subsp. subtilis str. 168 fadA]; propanoyl-CoA C-acyltransferase (EC 2.3.1.176) [Homo sapiens SCP2; Mus musculus Scp2]
   note: natural substrates
   ids: KEGG R03719; MetaCyc 2.3.1.176-RXN; SABIO-RK 3480; BRENDA BR48555
6. 5beta-cholestane-3alpha,7alpha,12alpha-triol + 2 reduced adrenodoxin + 2 H+ + O2 = (25R)-5beta-cholestane-3alpha,7alpha,12alpha,26-tetraol + 2 oxidized adrenodoxin + H2O
   enzyme: cholestanetriol 26-monooxygenase (EC 1.14.15.15) [Homo sapiens CYP27A1; Mus musculus Cyp27a1]; no enzyme assigned
   note: Requires ferrodoxin. Acts on |FRAME: CHOLESTEROL|, cholest-5-en-3α,7α-diol, 7α-hydroxycholest-4-en-3-one, 5β-cholestane-3α,7α-diol as well as |FRAME: 5-BETA-CHOLESTANE-3-ALPHA7-ALPHA12-ALP|. With cholesterol as well as 26-hydroxycholesterol, 24-hydroxy- and 25-hydroxycholesterol are also formed. With prolonged treatment, 26-hydroxycholesterol is converted into the corresponding 27-aldehyde and 27-oic acid.; natural substrates, generic
   ids: KEGG R04807; MetaCyc CHOLESTANETRIOL-26-MONOOXYGENASE-RXN; BRENDA BR50217,BS288576
7. (25R)-5beta-cholestane-3alpha,7alpha,12alpha,26-tetraol + 2 reduced adrenodoxin + 2 H+ + O2 = (25R)-3alpha,7alpha,12alpha-trihydroxy-5beta-cholestan-26-al + 2 oxidized adrenodoxin + 2 H2O
   enzyme: no enzyme assigned; cholestanetriol 26-monooxygenase (EC 1.14.15.15) [Homo sapiens CYP27A1; Mus musculus Cyp27a1]
   note: natural substrates, generic
   ids: KEGG R03507; MetaCyc CHOLESTANETETRAOL-26-DEHYDROGENASE-RXN; BRENDA BR50218,BS257109
8. (25R)-3alpha,7alpha,12alpha-trihydroxy-5beta-cholestan-26-al + 2 reduced adrenodoxin + 2 H+ + O2 = (25R)-3alpha,7alpha,12alpha-trihydroxy-5beta-cholestan-26-oate + 2 oxidized adrenodoxin + H2O
   enzyme: cholestanetriol 26-monooxygenase (EC 1.14.15.15) [Homo sapiens CYP27A1; Mus musculus Cyp27a1]; 3alpha,7alpha,12alpha-trihydroxycholestan-26-al 26-oxidoreductase (EC 1.2.1.40)
   note: natural substrates, generic
   ids: KEGG R08761; MetaCyc 1.2.1.40-RXN; BRENDA BR50219,BS387400
9. 5beta-cholestane-3alpha,7alpha-diol + reduced adrenodoxin + O2 = 5beta-cholestane-3alpha,7alpha,26-triol + oxidized adrenodoxin + H2O
   enzyme: cholestanetriol 26-monooxygenase (EC 1.14.15.15) [Homo sapiens CYP27A1; Mus musculus Cyp27a1]
   note: natural substrates, protein
   ids: KEGG R04806; BRENDA BS386164
10. ATP + (25R)-3alpha,7alpha-dihydroxy-5beta-cholestan-26-oate + CoA = AMP + diphosphate + (25R)-3alpha,7alpha-dihydroxy-5beta-cholestanoyl-CoA
   enzyme: 3alpha,7alpha-Dihydroxy-5beta-cholestanate-CoA ligase (EC 6.2.1.28); cholate-CoA ligase (EC 6.2.1.7) [Homo sapiens SLC27A2, SLC27A5; Mus musculus Slc27a2, Slc27a5]
   note: natural substrates
   ids: KEGG R04507,R08738; MetaCyc 6.2.1.28-RXN; BRENDA BR80,BS273
11. 7alpha,12alpha-dihydroxy-4-cholesten-3-one + NADPH = 7alpha,12alpha-dihydroxy-5-beta-cholestan-3-one + NADP+
   enzyme: DELTA4-3-oxosteroid 5beta-reductase (EC 1.3.1.3) [Homo sapiens AKR1D1; Mus musculus Akr1d1; Arabidopsis thaliana VEP1]
   note: natural substrates
   ids: KEGG R04823; MetaCyc RXN-9794; SABIO-RK 4468; BRENDA BS258371
12. chenodeoxycholoyl-CoA + taurine = CoA + taurochenodeoxycholate
   enzyme: bile acid-CoA:amino acid N-acyltransferase (EC 2.3.1.65) [Homo sapiens BAAT; Mus musculus Baat]
   note: natural substrates
   ids: KEGG R08745; MetaCyc RXN-9852; SABIO-RK 10188; BRENDA BS321176
13. chenodeoxycholoyl-CoA + glycine = CoA + glycochenodeoxycholate
   enzyme: bile acid-CoA:amino acid N-acyltransferase (EC 2.3.1.65) [Homo sapiens BAAT; Mus musculus Baat]
   note: natural substrates
   ids: KEGG R08744; MetaCyc RXN-9851; SABIO-RK 10196; BRENDA BS321175
14. ATP + 3alpha,7alpha,12alpha-trihydroxy-5beta-cholestanate + CoA = AMP + diphosphate + 3alpha,7alpha,12alpha-trihydroxy-5beta-cholestanoyl-CoA
   enzyme: cholate-CoA ligase (EC 6.2.1.7) [Homo sapiens SLC27A2, SLC27A5; Mus musculus Slc27a2, Slc27a5]
   note: natural substrates
   ids: KEGG R04580,R08733; MetaCyc 6.2.1.29-RXN; SABIO-RK 4251; BRENDA BS363620
15. (25S)-trihydroxycoprostanoyl-CoA = (25R)-trihydroxycoprostanoyl-CoA
   enzyme: alpha-methylacyl-CoA racemase (EC 5.1.99.4) [Homo sapiens AMACR; Mus musculus Amacr]
   note: natural substrates
   ids: KEGG R08734; MetaCyc RXN-9797; SABIO-RK 10542; BRENDA BS390365
16. 7alpha-hydroxy-4-cholesten-3-one + NADPH = (5beta,7alpha)-7-hydroxycholestan-3-one + NADP+
   enzyme: DELTA4-3-oxosteroid 5beta-reductase (EC 1.3.1.3) [Homo sapiens AKR1D1; Mus musculus Akr1d1; Arabidopsis thaliana VEP1]
   note: natural substrates
   ids: KEGG R04817; MetaCyc RXN-9840; SABIO-RK 4465; BRENDA BS396107
17. 7alpha,12alpha-dihydroxy-5beta-cholestan-3-one + NADPH + H+ = 5beta-cholestane-3alpha,7alpha,12alpha-triol + NADP+
   enzyme: 3alpha-hydroxysteroid 3-dehydrogenase (Re-specific) (EC 1.1.1.213); 3alpha-hydroxysteroid 3-dehydrogenase (Si-specific) (EC 1.1.1.50)
   note: The enzyme acts on multiple 3α-hydroxysteroids. A-specific with respect to NAD+ or NADP+. cf. |FRAME: RXN-13688 "EC 1.1.1.50, 3α-hydroxysteroid 3-dehydrogenase (B-specific)"|.; natural substrates
   ids: KEGG R04825; MetaCyc RXN-9796; SABIO-RK 4470; BRENDA BS422687
18. 7alpha-hydroxy-5beta-cholestan-3-one + NADPH + H+ = 5beta-cholestane-3alpha,7alpha-diol + NADP+
   enzyme: 3alpha-hydroxysteroid 3-dehydrogenase (Re-specific) (EC 1.1.1.213); 3alpha-hydroxysteroid 3-dehydrogenase (Si-specific) (EC 1.1.1.50)
   note: The enzyme acts on multiple 3α-hydroxysteroids. A-specific with respect to NAD+ or NADP+. cf. |FRAME: RXN-13688 "EC 1.1.1.50, 3α-hydroxysteroid 3-dehydrogenase (B-specific)"|.; natural substrates
   ids: KEGG R04819; MetaCyc RXN-9841; SABIO-RK 4467; BRENDA BS422688
19. cholesterol + [reduced NADPH-hemoprotein reductase] + O2 = 7alpha-hydroxycholesterol + [oxidized NADPH-hemoprotein reductase] + H2O
   enzyme: cholesterol 7alpha-monooxygenase (EC 1.14.14.23) [Homo sapiens CYP7A1; Mus musculus Cyp7a1]
   note: natural substrates, generic, protein
   ids: KEGG R01463; BRENDA BR29138
20. glycocholate + H2O = cholate + glycine
   enzyme: choloylglycine hydrolase (EC 3.5.1.24)
   note: natural substrates
   ids: KEGG R05835; MetaCyc CHOLOYLGLYCINE-HYDROLASE-RXN; SABIO-RK 5426; BRENDA BR22684
Gene names in square brackets are Swiss-Prot proteins with that EC number.

Pathway: bile acid biosynthesis, neutral pathway (BRENDA pathway; reactions matched in BKMS-react)